Pathway: UDP-N-acetyl-alpha-D-glucosamine biosynthesis
Organism: Bacillus cereus (strain Q1)

Class: Nucleotide-sugar biosynthesis

Sub-pathway: N-acetyl-alpha-D-glucosamine 1-phosphate from alpha-D-glucosamine 6-phosphate (route II)
Step 2 of 2: Bifunctional protein GlmU, gene glmU (BCQ_0056), UniProt B9IZD2, EC 2.7.7.23, 2.3.1.157
  alpha-D-glucosamine 1-phosphate + acetyl-CoA = N-acetyl-alpha-D-glucosamine 1-phosphate + CoA + H(+) [RHEA:13725]
  N-acetyl-alpha-D-glucosamine 1-phosphate + UTP + H(+) = UDP-N-acetyl-alpha-D-glucosamine + diphosphate [RHEA:13509]
  Cofactors: Mg(2+)
  Location: Cytoplasm
  Function: Catalyzes the last two sequential reactions in the de novo biosynthetic pathway for UDP-N-acetylglucosamine (UDP-GlcNAc). The C-terminal domain catalyzes the transfer of acetyl group from acetyl coenzyme A to glucosamine-1-phosphate (GlcN-1-P) to produce N-acetylglucosamine-1-phosphate (GlcNAc-1-P), which is converted into UDP-GlcNAc by the transfer of uridine 5-monophosphate (from uridine 5-triphosphate), a reaction catalyzed by the N-terminal domain.
  Evidence for the pathway: by sequence model

Sub-pathway: UDP-N-acetyl-alpha-D-glucosamine from N-acetyl-alpha-D-glucosamine 1-phosphate
Step 1 of 1: Bifunctional protein GlmU, gene glmU (BCQ_0056), UniProt B9IZD2, EC 2.7.7.23, 2.3.1.157
  alpha-D-glucosamine 1-phosphate + acetyl-CoA = N-acetyl-alpha-D-glucosamine 1-phosphate + CoA + H(+) [RHEA:13725]
  N-acetyl-alpha-D-glucosamine 1-phosphate + UTP + H(+) = UDP-N-acetyl-alpha-D-glucosamine + diphosphate [RHEA:13509]
  Cofactors: Mg(2+)
  Location: Cytoplasm
  Evidence for the pathway: by sequence model
